Notch signaling pathway

Organism: Homo sapiens
Source: NCI-Nature Pathway Interaction Database notch_pathway

Outcomes:
- proteasomal ubiquitin-dependent protein catabolic process: activators (+): Cbl
- proteasomal ubiquitin-dependent protein catabolic process: activators (+): SCF/SEL10
- Bergmann glial cell differentiation: activators (+): DTX1
- Bergmann glial cell differentiation: activators (+): NICD (NOTCH1) {active}
- skeletal muscle tissue development: inhibited by: NOTCH1/Jagged 1 {active}
- oligodendrocyte development: activators (+): NICD2 (NOTCH2) {active}
- oligodendrocyte development: activators (+): NICD (NOTCH1) {active}
- oligodendrocyte development: activators (+): DTX1

Steps (the source gives no order; links and order are inferred where one step's product is used by another):

(1)
Reaction: NTMIC (NOTCH1) {O4'-phospho-L-tyrosine} -> NEXT (NOTCH1) {O4'-phospho-L-tyrosine}
Compartment: integral to membrane
Catalyst: ADAM10
References, PMID: 8643690, 19726682, 10882063, 19704010, 10882062
Next: step 2

(2)
Reaction: NEXT (NOTCH1) {O4'-phospho-L-tyrosine} [integral to membrane] -> NICD (NOTCH1) {O4'-phospho-L-tyrosine} [cytoplasm]
Catalyst: Gamma Secretase {form 1} [plasma membrane]
Where:
  Gamma Secretase {form 1} = complex of PSEN1 (dimer), PSENEN, APH1B, 2 APH1A, NCSTN
References, PMID: 15274632, 9620803, 10206645, 12297508, 11459941, 10593990, 11518718, 8643690, 10882062, 14566063
Next: step 3

(3) Transport
Reaction: NICD (NOTCH1) {O4'-phospho-L-tyrosine} [cytoplasm] -> NICD (NOTCH1) {O4'-phospho-L-tyrosine} [nucleus]
References, PMID: 11518718, 8643690, 10206645, 11459941
Next: step 9, step 4, step 11, step 17, step 5

(4) Complex assembly
Reaction: MAML1-2 [nucleus] + NICD (NOTCH1) {O4'-phospho-L-tyrosine} [nucleus] + SHARP/RBPJ [nucleus] -> SHARP (SPEN) + RBPJ/NICD/MAML1-2 {active} [nucleus]
Where:
  MAML1-2 = any of MAML1, MAML2
  SHARP/RBPJ = complex of SHARP (SPEN), RBPJ
  RBPJ/NICD/MAML1-2 {active} = complex of NICD (NOTCH1) {O4'-phospho-L-tyrosine}, RBPJ, MAML1-2
References, PMID: 8749394, 12370315, 12374742, 11101851, 11604511
Next: step 6, step 7

(5)
Reaction: NICD (NOTCH1) {O4'-phospho-L-tyrosine} [nucleus] + MAML1-2 + RBPJ/NCoR/HDAC1 [nucleus] -> HDAC1 + NCoR + RBPJ/NICD/MAML1-2 {active} [nucleus]
Where:
  RBPJ/NCoR/HDAC1 = complex of HDAC1, NCoR, RBPJ
  NCoR = any of NCoR2 (NCOR1), NCoR1 (NCOR2)
References, PMID: 8749394, 12370315, 9694793, 11101851
Next: step 6, step 7, proteasomal ubiquitin-dependent protein catabolic process

(6) Complex assembly
Reaction: p300 (EP300) + RBPJ/NICD/MAML1-2 {active} -> RBPJ/NICD/MAML1-2/p300 {active}
Compartment: nucleus
Where:
  RBPJ/NICD/MAML1-2/p300 {active} = complex of RBPJ, p300 (EP300), NICD (NOTCH1) {O4'-phospho-L-tyrosine}, MAML1-2
References, PMID: 11604511
Next: step 8

(7) Complex assembly
Reaction: p300 (EP300) + RBPJ/NICD/MAML1-2 {active} -> RBPJ/NICD/MAML1-2/p300 {active}
Compartment: nucleus
References, PMID: 11604511
Next: step 8

(8) Gene expression
Product: GATA3
Compartment: nucleus
Activators (+): RBPJ/NICD/MAML1-2/p300 {active}
References, PMID: 17658278
Next: step 13

(9) Complex assembly
Reaction: YY1 + NICD (NOTCH1) {O4'-phospho-L-tyrosine} -> NICD/YY1 {active}
Compartment: nucleus
Where:
  NICD/YY1 {active} = complex of YY1, NICD (NOTCH1) {O4'-phospho-L-tyrosine}
References, PMID: 12913000
Next: step 10

(10) Gene expression
Product: MYC
Compartment: nucleus
Activators (+): the process T-Lymphocyte | NICD/YY1 {active}
Inhibited by: ENO1 | MYCBP
References, PMID: 16847353, 18490439, 17114293, 17434929, 15067010

(11) Complex assembly
Reaction: NICD (NOTCH1) {O4'-phospho-L-tyrosine} [nucleus] + SHARP/RBPJ/CtIP/CtBP/LSD1 [nucleus] -> CtIP/CtBP/LSD1 + RBPJ/NICD {active} [nucleus] + SHARP (SPEN)
Where:
  SHARP/RBPJ/CtIP/CtBP/LSD1 = complex of SHARP (SPEN), RBPJ, CtIP (RBBP8), CtBP (CTBP1), LSD1 (KDM1A)
  CtIP/CtBP/LSD1 = complex of CtIP (RBBP8), CtBP (CTBP1), LSD1 (KDM1A)
  RBPJ/NICD {active} = complex of RBPJ, NICD (NOTCH1) {O4'-phospho-L-tyrosine}
References, PMID: 8749394, 12374742, 17392792, 16287852
Next: step 12, step 13, step 14, step 15, step 16

(12) Gene expression
Product: p21CIP1 (CDKN1A)
Activators (+): RBPJ/NICD {active} [nucleus]
References, PMID: 11432830

(13) Gene expression
Product: IL4
Compartment: extracellular region
Activators (+): GATA3 [nucleus] | RBPJ/NICD {active} [nucleus]
References, PMID: 17658279, 17658278

(14) Gene expression
Product: Cyclin D1 (CCND1)
Activators (+): RBPJ/NICD {active} [nucleus]
References, PMID: 11486031

(15) Gene expression
Product: PTCRA
Activators (+): RBPJ/NICD {active} [nucleus]
References, PMID: 11825871

(16) Gene expression
Product: SKP2
Activators (+): RBPJ/NICD {active} [nucleus]
References, PMID: 15998794

(17)
Inputs: NICD (NOTCH1) {O4'-phospho-L-tyrosine}
Compartment: nucleus

(18) Complex assembly
Reaction: NOTCH1 [Golgi apparatus] -> NOTCH1 heterodimer {form 2} [integral to membrane]
Catalyst: FURIN
Where:
  NOTCH1 heterodimer {form 2} = complex of NECD (NOTCH1), NTMIC (NOTCH1)
References, PMID: 9244302, 9653148
Next: step 19, step 65, step 56, step 29, step 31, step 33, step 25, step 50, step 35, step 22

(19) Complex assembly
Reaction: DNER + NOTCH1 heterodimer {form 2} -> NOTCH1 heterodimer/DNER {active}
Compartment: integral to membrane
Activators (+): the process cell-cell signaling
Where:
  NOTCH1 heterodimer/DNER {active} = complex of DNER, NECD (NOTCH1), NTMIC (NOTCH1)
References, PMID: 15965470
Next: step 20

(20) Complex assembly
Reaction: NOTCH1 heterodimer/DNER {active} [integral to membrane] -> NICD (NOTCH1) {active} [cytoplasm]
Catalyst: Gamma Secretase {form 1} [plasma membrane]
References, PMID: 15274632, 9620803, 10206645, 12297508, 11459941, 10593990, 11518718, 8643690, 10882062, 14566063, 15965470
Next: step 21

(21) Transport
Reaction: NICD (NOTCH1) {active} [cytoplasm] -> NICD (NOTCH1) {active} [nucleus]
References, PMID: 15965470
Next: Bergmann glial cell differentiation

(22) Complex assembly
Reaction: CNTN1 + NOTCH1 heterodimer {form 2} -> NOTCH1 heterodimer/CNTN1 {active}
Compartment: integral to membrane
Activators (+): the process cell-cell signaling
Where:
  NOTCH1 heterodimer/CNTN1 {active} = complex of NECD (NOTCH1), CNTN1, NTMIC (NOTCH1)
References, PMID: 14567914
Next: step 23

(23) Complex assembly
Reaction: NOTCH1 heterodimer/CNTN1 {active} [integral to membrane] -> NICD (NOTCH1) {active} [cytoplasm]
Catalyst: Gamma Secretase {form 1} [plasma membrane]
References, PMID: 15274632, 9620803, 10206645, 14567914, 12297508, 11459941, 10593990, 11518718, 8643690, 10882062, 14566063
Next: step 24

(24) Transport
Reaction: NICD (NOTCH1) {active} [cytoplasm] -> NICD (NOTCH1) {active} [nucleus]
References, PMID: 15082708, 14567914
Next: oligodendrocyte development

(25) Complex assembly
Reaction: Jagged 1 (JAG1) + NOTCH1 heterodimer {form 2} -> NOTCH1 heterodimer/Jagged 1 {active}
Compartment: integral to membrane
Activators (+): the process cell-cell signaling | the process receptor clustering
Inhibited by: Delta 3 (DLL3)
Where:
  NOTCH1 heterodimer/Jagged 1 {active} = complex of NTMIC (NOTCH1) {O4'-phospho-L-tyrosine}, NECD (NOTCH1), Jagged 1 (JAG1)
References, PMID: 17296795, 16144902, 11006133, 9315665
Next: step 26, step 27

(26) Complex assembly
Reaction: NOTCH1 heterodimer/Jagged 1 {active} -> NTMIC (NOTCH1) {O4'-phospho-L-tyrosine} + NECD/Jagged 1
Compartment: integral to membrane
Where:
  NECD/Jagged 1 = complex of NECD (NOTCH1), Jagged 1 (JAG1)
References, PMID: 17296795
Next: step 28

(27) Complex assembly
Reaction: NOTCH1 heterodimer/Jagged 1 {active} -> NTMIC (NOTCH1) {O4'-phospho-L-tyrosine} + NECD/Jagged 1
Compartment: integral to membrane
Inhibited by: MAGP-2 (MFAP5)
References, PMID: 17296795, 18417156
Next: step 28

(28) Transport
Reaction: NECD/Jagged 1 [integral to membrane] -> NECD/Jagged 1 [cytoplasm]
Catalyst: EPS15 [plasma membrane] | DMN1/GTP {active}
Activators (+): the process endocytosis
Where:
  DMN1/GTP {active} = complex of DNM1, GTP
References, PMID: 17296795

(29) Complex assembly
Reaction: NOTCH1 heterodimer {form 2} + NB-3 (CNTN6) -> NOTCH1 heterodimer/NB-3 {active}
Compartment: integral to membrane
Activators (+): the process cell-cell signaling
Where:
  NOTCH1 heterodimer/NB-3 {active} = complex of NB-3 (CNTN6), NECD (NOTCH1), NTMIC (NOTCH1)
References, PMID: 15082708
Next: step 30

(30) Complex assembly
Reaction: NOTCH1 heterodimer/NB-3 {active} [integral to membrane] -> NICD (NOTCH1) [cytoplasm]
Catalyst: Gamma Secretase {form 1} [plasma membrane]
References, PMID: 15274632, 9620803, 15082708, 10206645, 12297508, 11459941, 10593990, 11518718, 8643690, 10882062, 14566063

(31) Complex assembly
Reaction: MAGP1-2 + NOTCH1 heterodimer {form 2} [integral to membrane] -> NOTCH1 heterodimer/MAGP1-2 {active} [integral to membrane]
Where:
  MAGP1-2 = any of MAGP-2 (MFAP5), MAGP-1 (MFAP2)
  NOTCH1 heterodimer/MAGP1-2 {active} = complex of MAGP1-2, NECD (NOTCH1), NTMIC (NOTCH1)
References, PMID: 16492672
Next: step 32

(32)
Reaction: NOTCH1 heterodimer/MAGP1-2 {active} -> NECD/MAGP1-2
Compartment: integral to membrane
Where:
  NECD/MAGP1-2 = complex of MAGP1-2, NECD (NOTCH1)
References, PMID: 17296795, 16492672

(33) Complex assembly
Reaction: Jagged 2 (JAG2) + NOTCH1 heterodimer {form 2} -> NOTCH1 heterodimer/Jagged 2 {active}
Compartment: integral to membrane
Activators (+): the process receptor clustering | the process cell-cell signaling
Where:
  NOTCH1 heterodimer/Jagged 2 {active} = complex of Jagged 2 (JAG2), NTMIC (NOTCH1) {O4'-phospho-L-tyrosine}, NECD (NOTCH1)
References, PMID: 11006133, 9315665
Next: step 34

(34) Complex assembly
Reaction: NOTCH1 heterodimer/Jagged 2 {active} -> NTMIC (NOTCH1) {O4'-phospho-L-tyrosine} + NECD/Jagged 2
Compartment: integral to membrane
Where:
  NECD/Jagged 2 = complex of Jagged 2 (JAG2), NECD (NOTCH1)
References, PMID: 17296795

(35) Complex assembly
Reaction: DLK1 + NOTCH1 heterodimer {form 2} -> NOTCH1 heterodimer/DLK1 {inactive}
Compartment: integral to membrane
Where:
  NOTCH1 heterodimer/DLK1 {inactive} = complex of NECD (NOTCH1), DLK1, NTMIC (NOTCH1)
References, PMID: 15652348

(36) Complex assembly
Reaction: NOTCH3 [Golgi apparatus] -> NOTCH3 heterodimer [integral to membrane]
Where:
  NOTCH3 heterodimer = complex of NOTCH3 C-terminal fragment, NOTCH3 N-terminal fragment
References, PMID: 16107360
Next: step 37

(37) Complex assembly
Reaction: NOTCH3 heterodimer + DSL ligands -> NOTCH3 heterodimer/DSL {active}
Compartment: integral to membrane
Activators (+): the process cell-cell signaling
Where:
  DSL ligands = any of Jagged 2 (JAG2), Jagged 1 (JAG1), Delta 4 (DLL4), Delta 1 (DLL1)
  NOTCH3 heterodimer/DSL {active} = complex of DSL ligands, NOTCH3 C-terminal fragment, NOTCH3 N-terminal fragment
References, PMID: 11006133
Next: step 38

(38) Complex assembly
Reaction: NOTCH3 heterodimer/DSL {active} -> NECD3/DSL + NEXT3 (NOTCH3)
Compartment: integral to membrane
Where:
  NECD3/DSL = complex of DSL ligands, NOTCH3 N-terminal fragment
References, PMID: 11006133
Next: step 39

(39)
Reaction: NEXT3 (NOTCH3) [integral to membrane] -> NICD3 (NOTCH3) [cytoplasm]
Catalyst: Gamma Secretase {form 1} [plasma membrane]
References, PMID: 11518718, 15274632, 14566063, 12297508, 11459941
Next: step 40

(40) Transport
Reaction: NICD3 (NOTCH3) [cytoplasm] -> NICD3 (NOTCH3) [nucleus]
References, PMID: 11518718, 11459941

(41) Complex assembly
Reaction: NOTCH2 [Golgi apparatus] -> NOTCH2 heterodimer [integral to membrane]
Where:
  NOTCH2 heterodimer = complex of NOTCH2 N-terminal fragment, NOTCH2 C-terminal fragment
References, PMID: 9244302
Next: step 42, step 46

(42) Complex assembly
Reaction: NOTCH2 heterodimer + DSL ligands -> NOTCH2 heterodimer/DSL {active}
Compartment: integral to membrane
Activators (+): the process cell-cell signaling
Where:
  NOTCH2 heterodimer/DSL {active} = complex of NOTCH2 N-terminal fragment, DSL ligands, NOTCH2 C-terminal fragment
References, PMID: 10958687, 9244302
Next: step 43

(43) Complex assembly
Reaction: NOTCH2 heterodimer/DSL {active} -> NECD2/DSL + NEXT2 (NOTCH2)
Compartment: integral to membrane
Where:
  NECD2/DSL = complex of NOTCH2 N-terminal fragment, DSL ligands
References, PMID: 10958687
Next: step 44

(44)
Reaction: NEXT2 (NOTCH2) [integral to membrane] -> NICD2 (NOTCH2) [cytoplasm]
Catalyst: Gamma Secretase {form 1} [plasma membrane]
References, PMID: 10958687, 11518718, 15274632, 14566063, 12297508, 11459941
Next: step 45

(45) Transport
Reaction: NICD2 (NOTCH2) [cytoplasm] -> NICD2 (NOTCH2) [nucleus]
References, PMID: 10958687, 11518718, 11459941

(46) Complex assembly
Reaction: CNTN1 + NOTCH2 heterodimer -> NOTCH2 heterodimer/CNTN1 {active}
Compartment: integral to membrane
Activators (+): the process cell-cell signaling
Where:
  NOTCH2 heterodimer/CNTN1 {active} = complex of NOTCH2 N-terminal fragment, NOTCH2 C-terminal fragment, CNTN1
References, PMID: 14567914
Next: step 47

(47) Complex assembly
Reaction: NOTCH2 heterodimer/CNTN1 {active} [integral to membrane] -> NICD2 (NOTCH2) {active} [cytoplasm]
Catalyst: Gamma Secretase {form 1} [plasma membrane]
References, PMID: 10958687, 11518718, 15274632, 14566063, 14567914, 12297508, 11459941
Next: step 48

(48) Transport
Reaction: NICD2 (NOTCH2) {active} [cytoplasm] -> NICD2 (NOTCH2) {active} [nucleus]
References, PMID: 14567914
Next: oligodendrocyte development

(49)
Reaction: Delta 1 (DLL1) -> sDelta 1 (DLL1) {active}
Catalyst: ADAM12
References, PMID: 17107962
Next: step 53, step 50

(50) Complex assembly
Reaction: NOTCH1 heterodimer {form 2} [integral to membrane] + sDelta 1 (DLL1) {active} -> NOTCH1 heterodimer/sDelta 1 {active} [integral to membrane]
Activators (+): the process cell-cell signaling | the process receptor clustering
Inhibited by: Delta 3 (DLL3) [integral to membrane]
Where:
  NOTCH1 heterodimer/sDelta 1 {active} = complex of NTMIC (NOTCH1) {O4'-phospho-L-tyrosine}, sDelta 1 (DLL1) {active}, NECD (NOTCH1)
References, PMID: 9244302, 17296795, 16144902, 11006133, 9315665
Next: step 51

(51) Complex assembly
Reaction: NOTCH1 heterodimer/sDelta 1 {active} -> NTMIC (NOTCH1) {O4'-phospho-L-tyrosine} + NECD/sDelta 1
Compartment: integral to membrane
Where:
  NECD/sDelta 1 = complex of sDelta 1 (DLL1) {active}, NECD (NOTCH1)
References, PMID: 17296795
Next: step 52

(52) Transport
Reaction: NECD/sDelta 1 [integral to membrane] -> NECD/sDelta 1 [cytoplasm]
Catalyst: DMN1/GTP {active} | EPS15 [plasma membrane]
Activators (+): the process endocytosis
References, PMID: 17296795

(53)
Reaction: sDelta 1 (DLL1) {active} -> sDelta 1 (DLL1) {active}
Catalyst: Gamma Secretase {form 1} [plasma membrane]
References, PMID: 12826675, 15274632, 12551931, 12297508

(54) Transport with reaction
Reaction: Delta 1 (DLL1) {ubiquitinylated lysine at 17} -> Delta 1 (DLL1) [membrane raft]
Catalyst: RAB11/GTP {active}
Where:
  RAB11/GTP {active} = complex of GTP, RAB11 (RAB11A)
References, PMID: 16137758, 18676613
Next: step 56

(55) Transport
Reaction: Delta 1 (DLL1) [integral to membrane] -> Delta 1 (DLL1) [membrane raft]
Catalyst: MIB1 [cytoplasm]
References, PMID: 18676613, 16061358, 16000382, 19686683, 18043734
Next: step 56

(56) Complex assembly
Reaction: Delta 1 (DLL1) [membrane raft] + NOTCH1 heterodimer {form 2} [integral to membrane] -> NOTCH1 heterodimer/Delta 1 {active} [integral to membrane]
Activators (+): the process receptor clustering | the process cell-cell signaling
Inhibited by: Delta 3 (DLL3) [integral to membrane]
Where:
  NOTCH1 heterodimer/Delta 1 {active} = complex of NTMIC (NOTCH1) {O4'-phospho-L-tyrosine}, Delta 1 (DLL1), NECD (NOTCH1)
References, PMID: 9244302, 17296795, 16144902, 18676613, 11006133, 9315665
Next: step 57

(57) Complex assembly
Reaction: NOTCH1 heterodimer/Delta 1 {active} -> NTMIC (NOTCH1) {O4'-phospho-L-tyrosine} + NECD/Delta 1
Compartment: integral to membrane
Where:
  NECD/Delta 1 = complex of sDelta 1 (DLL1), NECD (NOTCH1)
References, PMID: 17296795
Next: step 58

(58) Transport
Reaction: NECD/Delta 1 [integral to membrane] -> NECD/Delta 1 [cytoplasm]
Catalyst: DMN1/GTP {active} | EPS15 [plasma membrane]
Activators (+): the process endocytosis
References, PMID: 17296795

(59) Complex assembly
Reaction: Delta 4 (DLL4) + NOTCH4 -> NOTCH4/Delta 4 {active}
Compartment: integral to membrane
Activators (+): the process cell-cell signaling
Where:
  NOTCH4/Delta 4 {active} = complex of Delta 4 (DLL4), NOTCH4
References, PMID: 12814948, 10837024
Next: step 60

(60) Complex assembly
Reaction: NOTCH4/Delta 4 {active} [integral to membrane] -> NICD4 (NOTCH4) [cytoplasm]
Catalyst: Gamma Secretase {form 1} [plasma membrane]
References, PMID: 11518718, 15274632, 14566063, 12297508, 11459941
Next: step 61

(61) Transport
Reaction: NICD4 (NOTCH4) [cytoplasm] -> NICD4 (NOTCH4) [nucleus]
References, PMID: 11518718, 11459941

(62) Transport with reaction
Reaction: NOTCH1 [Golgi apparatus] -> NOTCH1 {active} [integral to membrane]
References, PMID: 11150244
Next: step 63

(63) Complex assembly
Reaction: Jagged 1 (JAG1) + NOTCH1 {active} -> NOTCH1/Jagged 1 {active}
Compartment: integral to membrane
Activators (+): the process cell-cell signaling
Where:
  NOTCH1/Jagged 1 {active} = complex of NOTCH1, Jagged 1 (JAG1)
References, PMID: 11150244
Next: skeletal muscle tissue development

(64) Complex assembly
Reaction: ITCH + NUMB -> NUMB/ITCH
Where:
  NUMB/ITCH = complex of ITCH, NUMB
References, PMID: 12682059
Next: step 65

(65)
Reaction: NOTCH1 heterodimer {form 2} [integral to membrane] -> NOTCH1 heterodimer {form 1} [late endosome]
Catalyst: NUMB/ITCH
Activators (+): the process endocytosis
Where:
  NOTCH1 heterodimer {form 1} = complex of NTMIC (NOTCH1) {ubiquitination}, NECD (NOTCH1)
References, PMID: 10940313, 19567869, 18628966, 12682059

(66)
Reaction: Delta 1 (DLL1) -> Delta 1 (DLL1) {active}
Catalyst: ADAM10
References, PMID: 12794186
Next: step 67

(67)
Reaction: Delta 1 (DLL1) {active} -> Delta 1 (DLL1) {active}
Catalyst: Gamma Secretase {form 1} [plasma membrane]
References, PMID: 12826675, 15274632, 14566063, 12794186, 12551931, 12297508

(68)
Reaction: Jagged 1 (JAG1) -> Jagged 1 (JAG1) {ubiquitination}
Compartment: integral to membrane
Catalyst: Neurl1 {N-myristoyl-glycine at 2}
References, PMID: 18077452

(69)
Reaction: NUMB -> NUMB {ubiquitination}
Catalyst: LNX (LNX1)
References, PMID: 11782429

(70)
Reaction: MIB1 [cytoplasm] -> MIB1 {phosphorylated residue}
Catalyst: MARK2
References, PMID: 19686683

Participating genes (58): ADAM10, ADAM12, APH1A, APH1B, BTRC, CBL, CCND1, CDKN1A, CNTN1, CNTN6, CTBP1, CUL1, DLK1, DLL1, DLL3, DLL4, DNER, DNM1, DTX1, ENO1, EP300, EPS15, FBXW7, FURIN, GATA3, HDAC1, IL4, ITCH, JAG1, JAG2, KDM1A, LNX1, MAML1, MAML2, MARK2, MFAP2, MFAP5, MIB1, MYC, MYCBP, NCOR1, NCOR2, NCSTN, NEURL1, NOTCH1, NOTCH2, NOTCH3, NOTCH4, NUMB, PSENEN, PTCRA, RAB11A, RBBP8, RBPJ, SKP1, SKP2, SPEN, YY1